Pathway figure: Neuregulin 1-activated ERBB4 interacts with YAP to induce Hippo pathway targetgenes and promote cell migration
Paper: Neuregulin 1-activated ERBB4 interacts with YAP to induce Hippo pathway targetgenes and promote cell migration. Jonathan W. Haskins, et al. Sci Signal. ;7(355):ra116-ra116. PMC4648367, F7
Candidate Homo sapiens genes, from OCR of the figure and alias matching: LPA, EGF, NRG1, EGFR, ERBB4, PDK1, LATS1, ANKRD1
Candidate Mus musculus genes, from OCR of the figure and alias matching: Egf, Nrg1, Egfr, Erbb4, Pdk1, Lats1, Ankrd1

Caption: The transcriptional activity of YAP may be induced by NRG1- and proteolysis-mediated activation of ERBB4 signaling. Other pathways, such as G protein-mediated signaling and EGF-induced stimulation of another ERBB family member, may indirectly activate YAP by inhibiting the Hippo kinase LATS1.
